Reactions with no subsystem in Rhodotorula toruloides (part 7 of 20)
Subsystem of rhto, a genome-scale metabolic model of Rhodotorula toruloides. It holds 2946 reactions and 324 genes.

973. PS synthase (1-18:0, 2-18:3), ER membrane (t_0351)
   CDP-diacylglycerol (1-18:0, 2-18:3) + L-serine => phosphatidyl-L-serine (1-18:0, 2-18:3) + H+ + CMP  (endoplasmic reticulum membrane)
   Genes: RHTO_00574

974. phosphatidyl-L-serine (1-18:0, 2-18:3) transport, ER membrane-mitochondrial membrane (t_1233)
   phosphatidyl-L-serine (1-18:0, 2-18:3) [endoplasmic reticulum membrane] <=> phosphatidyl-L-serine (1-18:0, 2-18:3) [mitochondrial membrane]

975. PS decarboxylase (1-18:0, 2-18:3), mitochondrial membrane (t_0369)
   phosphatidyl-L-serine (1-18:0, 2-18:3) + H+ => phosphatidylethanolamine (1-18:0, 2-18:3) + CO2  (mitochondrial membrane)
   Genes: RHTO_07994

976. phosphatidyl-L-serine (1-18:0, 2-18:3) transport, ER membrane-Golgi membrane (t_1287)
   phosphatidyl-L-serine (1-18:0, 2-18:3) [endoplasmic reticulum membrane] <=> phosphatidyl-L-serine (1-18:0, 2-18:3) [Golgi membrane]

977. PS decarboxylase (1-18:0, 2-18:3), Golgi membrane (t_0378)
   phosphatidyl-L-serine (1-18:0, 2-18:3) + H+ => phosphatidylethanolamine (1-18:0, 2-18:3) + CO2  (Golgi membrane)
   Genes: RHTO_01587 or RHTO_03399 or RHTO_07534

978. phosphatidyl-L-serine (1-18:0, 2-18:3) transport, ER membrane-vacuolar membrane (t_1323)
   phosphatidyl-L-serine (1-18:0, 2-18:3) [endoplasmic reticulum membrane] <=> phosphatidyl-L-serine (1-18:0, 2-18:3) [vacuolar membrane]

979. PS decarboxylase (1-18:0, 2-18:3), vacuolar membrane (t_0387)
   phosphatidyl-L-serine (1-18:0, 2-18:3) + H+ => phosphatidylethanolamine (1-18:0, 2-18:3) + CO2  (vacuolar membrane)
   Genes: RHTO_01587 or RHTO_03399 or RHTO_07534

980. phosphatidyl-L-serine (1-18:0, 2-18:3) transport, ER membrane-cell envelope (t_1377)
   phosphatidyl-L-serine (1-18:0, 2-18:3) [endoplasmic reticulum membrane] <=> phosphatidyl-L-serine (1-18:0, 2-18:3) [cell envelope]

981. PS phospholipase B (1-18:0, 2-18:3), cell envelope (t_0834)
   phosphatidyl-L-serine (1-18:0, 2-18:3) + H2O => linolenate + H+ + 1-acylglycerophosphoserine (18:0)  (cell envelope)
   Genes: RHTO_04785

982. phosphatidyl-L-serine (1-18:0, 2-18:3) SLIME rxn (t_1454)
   phosphatidyl-L-serine (1-18:0, 2-18:3) [endoplasmic reticulum membrane] => 0.27843 C18:3 chain [cytoplasm] + 0.78603 phosphatidyl-L-serine backbone [endoplasmic reticulum membrane] + 0.28448 C18:0 chain [cytoplasm]

983. PS synthase (1-18:3, 2-18:3), ER membrane (t_0352)
   CDP-diacylglycerol (1-18:3, 2-18:3) + L-serine => phosphatidyl-L-serine (1-18:3, 2-18:3) + H+ + CMP  (endoplasmic reticulum membrane)
   Genes: RHTO_00574

984. phosphatidyl-L-serine (1-18:3, 2-18:3) transport, ER membrane-mitochondrial membrane (t_1234)
   phosphatidyl-L-serine (1-18:3, 2-18:3) [endoplasmic reticulum membrane] <=> phosphatidyl-L-serine (1-18:3, 2-18:3) [mitochondrial membrane]

985. PS decarboxylase (1-18:3, 2-18:3), mitochondrial membrane (t_0370)
   phosphatidyl-L-serine (1-18:3, 2-18:3) + H+ => phosphatidylethanolamine (1-18:3, 2-18:3) + CO2  (mitochondrial membrane)
   Genes: RHTO_07994

986. phosphatidyl-L-serine (1-18:3, 2-18:3) transport, ER membrane-Golgi membrane (t_1288)
   phosphatidyl-L-serine (1-18:3, 2-18:3) [endoplasmic reticulum membrane] <=> phosphatidyl-L-serine (1-18:3, 2-18:3) [Golgi membrane]

987. PS decarboxylase (1-18:3, 2-18:3), Golgi membrane (t_0379)
   phosphatidyl-L-serine (1-18:3, 2-18:3) + H+ => phosphatidylethanolamine (1-18:3, 2-18:3) + CO2  (Golgi membrane)
   Genes: RHTO_01587 or RHTO_03399 or RHTO_07534

988. phosphatidyl-L-serine (1-18:3, 2-18:3) transport, ER membrane-vacuolar membrane (t_1324)
   phosphatidyl-L-serine (1-18:3, 2-18:3) [endoplasmic reticulum membrane] <=> phosphatidyl-L-serine (1-18:3, 2-18:3) [vacuolar membrane]

989. PS decarboxylase (1-18:3, 2-18:3), vacuolar membrane (t_0388)
   phosphatidyl-L-serine (1-18:3, 2-18:3) + H+ => phosphatidylethanolamine (1-18:3, 2-18:3) + CO2  (vacuolar membrane)
   Genes: RHTO_01587 or RHTO_03399 or RHTO_07534

990. phosphatidyl-L-serine (1-18:3, 2-18:3) transport, ER membrane-cell envelope (t_1378)
   phosphatidyl-L-serine (1-18:3, 2-18:3) [endoplasmic reticulum membrane] <=> phosphatidyl-L-serine (1-18:3, 2-18:3) [cell envelope]

991. PS phospholipase B (1-18:3, 2-18:3), cell envelope (t_0835)
   phosphatidyl-L-serine (1-18:3, 2-18:3) + H2O => linolenate + 1-acylglycerophosphoserine (18:3) + H+  (cell envelope)
   Genes: RHTO_04785

992. phosphatidyl-L-serine (1-18:3, 2-18:3) SLIME rxn (t_1459)
   phosphatidyl-L-serine (1-18:3, 2-18:3) [endoplasmic reticulum membrane] => 0.55686 C18:3 chain [cytoplasm] + 0.77998 phosphatidyl-L-serine backbone [endoplasmic reticulum membrane]

993. L-threonine transport (r_1218)
   H+ [extracellular] + L-threonine [extracellular] <=> H+ [cytoplasm] + L-threonine [cytoplasm]
   Genes: RHTO_00393 or RHTO_00398 or RHTO_01079 or RHTO_01344 or RHTO_01346 or RHTO_02350 or RHTO_07341 or RHTO_07825 or RHTO_07915
   Note: Included by getModelFromHomology

994. threonine transport (r_2072)
   L-threonine [cytoplasm] => L-threonine [mitochondrion]
   Note: Modeling reaction required for intercellular transport, gene unknown

995. ATP:L-threonyl,bicarbonate adenylyltransferase (r_4247), EC 2.7.7.87
   ATP + bicarbonate + L-threonine => diphosphate + H2O + L-Threonylcarbamoyladenylate  (cytoplasm)
   Genes: RHTO_06562
   Note: Included by getModelFromHomology

996. L-tryptophan transport (r_1219)
   H+ [extracellular] + L-tryptophan [extracellular] <=> H+ [cytoplasm] + L-tryptophan [cytoplasm]
   Genes: RHTO_00393 or RHTO_00398 or RHTO_01079 or RHTO_01344 or RHTO_01346 or RHTO_02350 or RHTO_07341 or RHTO_07825 or RHTO_07915
   Note: Included by getModelFromHomology

997. tryptophan transport (r_2082)
   L-tryptophan [cytoplasm] => L-tryptophan [mitochondrion]
   Note: Modeling reaction required for intercellular transport, gene unknown

998. L-tyrosine transport (r_1223)
   H+ [extracellular] + L-tyrosine [extracellular] <=> H+ [cytoplasm] + L-tyrosine [cytoplasm]
   Genes: RHTO_00393 or RHTO_00398 or RHTO_01079 or RHTO_01344 or RHTO_01346 or RHTO_02350 or RHTO_07341 or RHTO_07825 or RHTO_07915
   Note: Included by getModelFromHomology

999. L-tyrosine transport (r_1221)
   H+ [vacuole] + L-tyrosine [cytoplasm] => H+ [cytoplasm] + L-tyrosine [vacuole]
   Genes: RHTO_05155
   Note: Identified from homology to Yarrowia lipolytica

1000. tyrosine transport (r_2086)
   L-tyrosine [cytoplasm] => L-tyrosine [mitochondrion]
   Note: Modeling reaction required for intercellular transport, gene unknown

1001. tyrosine transport (r_2087)
   L-tyrosine [cytoplasm] <=> L-tyrosine [peroxisome]
   Note: Modeling reaction required for intercellular transport, gene unknown

1002. L-valine transport (r_1224)
   H+ [extracellular] + L-valine [extracellular] <=> H+ [cytoplasm] + L-valine [cytoplasm]
   Genes: RHTO_00393 or RHTO_00398 or RHTO_01079 or RHTO_01344 or RHTO_01346 or RHTO_02350 or RHTO_07341 or RHTO_07825 or RHTO_07915
   Note: Included by getModelFromHomology

1003. valine transport (r_2093)
   L-valine [cytoplasm] <=> L-valine [mitochondrion]
   Note: Modeling reaction required for intercellular transport, gene unknown

1004. lanosterol transport (r_1225)
   lanosterol [extracellular] <=> lanosterol [cytoplasm]
   Genes: RHTO_00266 or RHTO_01810 or RHTO_02583 or RHTO_04782 or RHTO_07037
   Note: Identified from homology to Yarrowia lipolytica

1005. lanosterol transport, cytoplasm-ER membrane (r_3551)
   lanosterol [cytoplasm] <=> lanosterol [endoplasmic reticulum membrane]
   Note: Modeling reaction required for intercellular transport, gene unknown

1006. lanosterol transport, ER membrane-lipid particle (r_3719)
   lanosterol [endoplasmic reticulum membrane] <=> lanosterol [lipid particle]
   Note: Modeling reaction required for intercellular transport, gene unknown

1007. maltose transport (r_1227)
   H+ [extracellular] + maltose [extracellular] => H+ [cytoplasm] + maltose [cytoplasm]
   Genes: RHTO_00228 or RHTO_06636
   Note: Included by getModelFromHomology

1008. NAD transport (r_1229)
   NAD [cytoplasm] => NAD [mitochondrion]
   Genes: RHTO_07590
   Note: Included by getModelFromHomology

1009. NAD transport (r_1230)
   dAMP [mitochondrion] + NAD [cytoplasm] => dAMP [cytoplasm] + NAD [mitochondrion]
   Genes: RHTO_07590
   Note: Included by getModelFromHomology

1010. NAD transport (r_1231)
   AMP [mitochondrion] + NAD [cytoplasm] => AMP [cytoplasm] + NAD [mitochondrion]
   Genes: RHTO_07590
   Note: Included by getModelFromHomology

1011. NAD transport (r_1232)
   dGMP [mitochondrion] + NAD [cytoplasm] => dGMP [cytoplasm] + NAD [mitochondrion]
   Genes: RHTO_07590
   Note: Included by getModelFromHomology

1012. nicotinate transport (r_1235)
   nicotinate [extracellular] <=> nicotinate [cytoplasm]
   Genes: RHTO_06262
   Note: Included by getModelFromHomology

1013. ornithine transport (r_1237)
   H+ [cytoplasm] + ornithine [mitochondrion] => H+ [mitochondrion] + ornithine [cytoplasm]
   Genes: RHTO_06343
   Note: Included by getModelFromHomology

1014. orntithine transport (r_1238)
   H+ [extracellular] + ornithine [extracellular] <=> H+ [cytoplasm] + ornithine [cytoplasm]
   Genes: RHTO_00393 or RHTO_00398 or RHTO_01079 or RHTO_01344 or RHTO_01346 or RHTO_02350 or RHTO_03793 or RHTO_07341 or RHTO_07825 or RHTO_07915
   Note: Included by getModelFromHomology

1015. pantothenate transport (r_1241)
   (R)-pantothenate [extracellular] + H+ [extracellular] <=> (R)-pantothenate [cytoplasm] + H+ [cytoplasm]
   Genes: RHTO_03774 or RHTO_04753
   Note: Included by getModelFromHomology

1016. pentaprenyl diphosphate transport (r_1242)
   pentaprenyl diphosphate [cytoplasm] <=> pentaprenyl diphosphate [mitochondrion]
   Note: Modeling reaction required for intercellular transport, gene unknown

1017. phosphate transport (r_1244)
   H+ [extracellular] + phosphate [extracellular] <=> H+ [cytoplasm] + phosphate [cytoplasm]
   Genes: RHTO_01284 or RHTO_01558 or RHTO_06822
   Note: Included by getModelFromHomology

1018. phosphate transport (r_1245)
   H+ [cytoplasm] + phosphate [cytoplasm] => H+ [mitochondrion] + phosphate [mitochondrion]
   Genes: RHTO_00172 or RHTO_00474
   Note: Included by getModelFromHomology

1019. potassium transport (r_1249)
   H+ [extracellular] + potassium [extracellular] <=> H+ [cytoplasm] + potassium [cytoplasm]
   Genes: RHTO_03431 or RHTO_04767 or RHTO_04771
   Note: Included by getModelFromHomology

1020. pyridoxine symport (r_1253)
   H+ [extracellular] + pyridoxine [extracellular] <=> H+ [cytoplasm] + pyridoxine [cytoplasm]
   Genes: RHTO_02411
   Note: Identified from homology, manual curation

1021. S-adenosyl-L-methionine transport (r_1255)
   H+ [extracellular] + S-adenosyl-L-methionine [extracellular] => H+ [cytoplasm] + S-adenosyl-L-methionine [cytoplasm]
   Genes: RHTO_01079 or RHTO_02350
   Note: Included by getModelFromHomology

1022. 3-isopropylmalate 3-methyltransferase (r_0059), EC 2.1.1.145
   (2R,3S)-3-isopropylmalate + S-adenosyl-L-methionine => 3-hydroxy-2-isopropyl-4-methoxy-4-oxobutanoate + S-adenosyl-L-homocysteine  (cytoplasm)
   Genes: RHTO_02367
   Note: Included by getModelFromHomology

1023. diphthine synthase (r_0359), EC 2.1.1.314
   2-(3-amino-3-carboxypropyl)-L-histidine + S-adenosyl-L-methionine => 2-[3-carboxy-3-(methylammonio)propyl]-L-histidine + H+ + S-adenosyl-L-homocysteine  (cytoplasm)
   Genes: RHTO_02506
   Note: Included by getModelFromHomology

1024. trans-aconitate 3-methyltransferase (r_1046), EC 2.1.1.145
   S-adenosyl-L-methionine + trans-aconitate => (2E)-3-(methoxycarbonyl)pent-2-enedioic acid + S-adenosyl-L-homocysteine  (cytoplasm)
   Genes: RHTO_02367
   Note: Included by getModelFromHomology

1025. S-adenosyl-L-methionine transport (r_1256)
   S-adenosyl-L-methionine [cytoplasm] <=> S-adenosyl-L-methionine [mitochondrion]
   Genes: RHTO_06115
   Note: Included by getModelFromHomology

1026. protein N6-(octanoyl)lysine:sulfur sulfurtransferase (r_4323), EC 2.8.1.8
   2 S-adenosyl-L-methionine + Protein N6-(octanoyl)lysine + 2 Sulfur donor <=> 2 L-methionine + Protein N6-(lipoyl)lysine + 2 5'-Deoxyadenosine  (mitochondrion)
   Genes: RHTO_03571
   Note: Included by getModelFromHomology

1027. methionine transport (r_1935)
   L-methionine [mitochondrion] => L-methionine [cytoplasm]
   Note: Modeling reaction required for intercellular transport, gene unknown

1028. octanoyl-[acp]:sulfur sulfurtransferase (r_4324), EC 2.8.1.8
   octanoyl-ACP + 2 S-adenosyl-L-methionine + 2 Sulfur donor <=> 2 L-methionine + Lipoyl-[acp] + 2 5'-Deoxyadenosine  (mitochondrion)
   Genes: RHTO_03571
   Note: Included by getModelFromHomology

1029. lipoyl-[acp]:protein N6-lipoyltransferase (r_4281), EC 2.3.1.181
   Apoprotein + Lipoyl-[acp] <=> ACP1 + Protein N6-(lipoyl)lysine  (mitochondrion)
   Genes: RHTO_05417
   Note: Included by getModelFromHomology

1030. octanoyl-[acp]:protein N6-octanoyltransferase (r_4280), EC 2.3.1.181
   octanoyl-ACP + Apoprotein <=> ACP1 + Protein N6-(octanoyl)lysine  (mitochondrion)
   Genes: RHTO_05417
   Note: Included by getModelFromHomology

1031. S-adenosyl-L-methionine transport, cytoplasm-ER membrane (r_3547)
   S-adenosyl-L-methionine [cytoplasm] <=> S-adenosyl-L-methionine [endoplasmic reticulum membrane]
   Note: Modeling reaction required for intercellular transport, gene unknown

1032. S-methylmethionine permease (r_1257)
   H+ [extracellular] + S-methyl-L-methionine [extracellular] => H+ [cytoplasm] + S-methyl-L-methionine [cytoplasm]
   Genes: RHTO_00931 or RHTO_01079 or RHTO_02350
   Note: Included by getModelFromHomology

1033. sodium proton antiporter (r_1258)
   H+ [extracellular] + sodium [cytoplasm] <=> H+ [cytoplasm] + sodium [extracellular]
   Genes: RHTO_02942 or RHTO_03431 or RHTO_07452
   Note: Included by getModelFromHomology

1034. spermidine transport (r_1260)
   H+ [cytoplasm] + spermidine [extracellular] <=> H+ [extracellular] + spermidine [cytoplasm]
   Genes: RHTO_00113 or RHTO_00393 or RHTO_00398 or RHTO_00516 or RHTO_01079 or RHTO_01344 or RHTO_01346 or RHTO_02184 or RHTO_02350 or RHTO_03793 or RHTO_04954 or RHTO_06157 or RHTO_07341 or RHTO_07644 or RHTO_07825 or RHTO_07915
   Note: Included by getModelFromHomology

1035. deoxyhypusine synthase, cytosolic/mitochondrial (r_0331), EC 2.5.1.46
   H2O [cytoplasm] + spermidine [cytoplasm] + ubiquinone-6 [mitochondrion] => 4-aminobutanal [cytoplasm] + trimethylenediamine [cytoplasm] + ubiquinol-6 [mitochondrion]
   Genes: RHTO_06932
   Note: Included by getModelFromHomology

1036. 4-aminobutanal transport (r_1607)
   4-aminobutanal [cytoplasm] <=> 4-aminobutanal [mitochondrion]
   Note: Modeling reaction required for intercellular transport, gene unknown

1037. 4-aminobutanal:NAD+ 1-oxidoreductase; 4-aminobutyraldehyde:NAD+ oxidoreductase (r_4293), EC 1.2.1.3
   4-aminobutanal + H2O + NAD => gamma-aminobutyrate + 2 H+ + NADH  (cytoplasm)
   Genes: RHTO0S_21e01882g or RHTO_05680
   Note: Included by getModelFromHomology

1038. spermidine transport (r_1261)
   H+ [vacuole] + spermidine [cytoplasm] <=> H+ [cytoplasm] + spermidine [vacuole]
   Genes: RHTO_00516 or RHTO_02184 or RHTO_06157 or RHTO_07644
   Note: Included by getModelFromHomology

1039. spermine transport (r_1262)
   H+ [cytoplasm] + spermine [extracellular] <=> H+ [extracellular] + spermine [cytoplasm]
   Genes: RHTO_00516 or RHTO_02184 or RHTO_06157 or RHTO_07644
   Note: Included by getModelFromHomology

1040. spermine transport (r_1263)
   H+ [vacuole] + spermine [cytoplasm] <=> H+ [cytoplasm] + spermine [vacuole]
   Genes: RHTO_00516 or RHTO_02184 or RHTO_06157 or RHTO_07644
   Note: Included by getModelFromHomology

1041. sulfate uniport (r_1266)
   sulphate [extracellular] => sulphate [cytoplasm]
   Genes: RHTO_00048 or RHTO_03549
   Note: Included by getModelFromHomology

1042. Putative sulfate transporter YPR003C (r_4329)
   sulphate [cytoplasm] <=> sulphate [endoplasmic reticulum]
   Genes: RHTO_05139
   Note: Included by getModelFromHomology

1043. taurine transport (r_1268)
   taurine [cytoplasm] <=> taurine [extracellular]
   Note: Modeling reaction required for intercellular transport, gene unknown

1044. thiamine transport (r_1270)
   H+ [extracellular] + thiamine [extracellular] => H+ [cytoplasm] + thiamine [cytoplasm]
   Genes: RHTO_06782
   Note: Identified from homology, manual curation

1045. UDPgalactose transport (r_1271)
   UDP-D-galactose [cytoplasm] => UDP-D-galactose [Golgi]
   Genes: RHTO_05239
   Note: Included by getModelFromHomology

1046. uracil transport (r_1272)
   H+ [extracellular] + uracil [extracellular] => H+ [cytoplasm] + uracil [cytoplasm]
   Genes: RHTO_01705
   Note: Included by getModelFromHomology

1047. yUMP synthetase (r_1095), EC 5.4.99.-, 5.4.99.25, 5.4.99.44, 5.4.99.45
   ribose-5-phosphate + uracil <=> H2O + pseudouridine 5'-phosphate  (cytoplasm)
   Genes: RHTO_00892 or RHTO_01163 or RHTO_02180
   Note: Included by getModelFromHomology

1048. urea transport (r_1273)
   2 H+ [extracellular] + urea [extracellular] <=> 2 H+ [cytoplasm] + urea [cytoplasm]
   Genes: RHTO_00113 or RHTO_04954
   Note: Included by getModelFromHomology

1049. uridine transport (r_1274)
   H+ [extracellular] + uridine [extracellular] => H+ [cytoplasm] + uridine [cytoplasm]
   Genes: RHTO_01705
   Note: Included by getModelFromHomology

1050. UTP transport (r_1275)
   FMN [mitochondrion] + H+ [cytoplasm] + UMP [mitochondrion] + UTP [cytoplasm] => FMN [cytoplasm] + H+ [mitochondrion] + UMP [cytoplasm] + UTP [mitochondrion]
   Genes: RHTO_04787
   Note: Included by getModelFromHomology

1051. UMP transport (r_2089)
   UMP [cytoplasm] <=> UMP [nucleus]
   Note: Modeling reaction required for intercellular transport, gene unknown

1052. UTP/UMP antiport (r_1276)
   2 H+ [cytoplasm] + UMP [mitochondrion] + UTP [cytoplasm] => 2 H+ [mitochondrion] + UMP [cytoplasm] + UTP [mitochondrion]
   Genes: RHTO_04787
   Note: Included by getModelFromHomology

1053. water diffusion (r_1277)
   H2O [extracellular] <=> H2O [cytoplasm]
   Genes: RHTO_05733 or RHTO_05734
   Note: Included by getModelFromHomology

1054. zymosterol transport (r_1278)
   zymosterol [extracellular] <=> zymosterol [cell envelope]
   Genes: RHTO_07037
   Note: Identified from homology, manual curation

1055. zymosterol transport (r_2107)
   zymosterol [cell envelope] <=> zymosterol [cytoplasm]
   Note: Modeling reaction required for intercellular transport, gene unknown

1056. zymosterol transport, cytoplasm-ER membrane (r_3553)
   zymosterol [cytoplasm] <=> zymosterol [endoplasmic reticulum membrane]
   Note: Modeling reaction required for intercellular transport, gene unknown

1057. zymosterol transport, ER membrane-lipid particle (r_3720)
   zymosterol [endoplasmic reticulum membrane] <=> zymosterol [lipid particle]
   Note: Modeling reaction required for intercellular transport, gene unknown

1058. inositol phosphomannosylinositol phosphoceramide A (C24) [Golgi] SLIME rxn (r_1479)
   inositol phosphomannosylinositol phosphoceramide A (C24) [Golgi] => 1.2985 inositol phosphomannosylinositol phosphoceramide backbone [Golgi] + 0.28448 C18:0 chain [cytoplasm] + 0.36864 C24:0 chain [cytoplasm]
   Note: SLIME reaction

1059. inositol phosphomannosylinositol phosphoceramide transport (r_4052)
   inositol phosphomannosylinositol phosphoceramide backbone [Golgi] => inositol phosphomannosylinositol phosphoceramide backbone [cytoplasm]
   Note: Modeling reaction required for intercellular transport, gene unknown

1060. inositol phosphomannosylinositol phosphoceramide A (C26) [Golgi] SLIME rxn (r_1480)
   inositol phosphomannosylinositol phosphoceramide A (C26) [Golgi] => 1.3266 inositol phosphomannosylinositol phosphoceramide backbone [Golgi] + 0.28448 C18:0 chain [cytoplasm] + 0.3967 C26:0 chain [cytoplasm]
   Note: SLIME reaction

1061. inositol phosphomannosylinositol phosphoceramide B' (C24) [Golgi] SLIME rxn (r_1481)
   inositol phosphomannosylinositol phosphoceramide B' (C24) [Golgi] => 1.3145 inositol phosphomannosylinositol phosphoceramide backbone [Golgi] + 0.28448 C18:0 chain [cytoplasm] + 0.36864 C24:0 chain [cytoplasm]
   Note: SLIME reaction

1062. inositol phosphomannosylinositol phosphoceramide B' (C26) [Golgi] SLIME rxn (r_1482)
   inositol phosphomannosylinositol phosphoceramide B' (C26) [Golgi] => 1.3426 inositol phosphomannosylinositol phosphoceramide backbone [Golgi] + 0.28448 C18:0 chain [cytoplasm] + 0.3967 C26:0 chain [cytoplasm]
   Note: SLIME reaction

1063. inositol phosphomannosylinositol phosphoceramide B (C24) [Golgi] SLIME rxn (r_1483)
   inositol phosphomannosylinositol phosphoceramide B (C24) [Golgi] => 1.3145 inositol phosphomannosylinositol phosphoceramide backbone [Golgi] + 0.28448 C18:0 chain [cytoplasm] + 0.36864 C24:0 chain [cytoplasm]
   Note: SLIME reaction

1064. inositol phosphomannosylinositol phosphoceramide B (C26) [Golgi] SLIME rxn (r_1484)
   inositol phosphomannosylinositol phosphoceramide B (C26) [Golgi] => 1.3426 inositol phosphomannosylinositol phosphoceramide backbone [Golgi] + 0.28448 C18:0 chain [cytoplasm] + 0.3967 C26:0 chain [cytoplasm]
   Note: SLIME reaction

1065. inositol phosphomannosylinositol phosphoceramide C (C24) [Golgi] SLIME rxn (r_1485)
   inositol phosphomannosylinositol phosphoceramide C (C24) [Golgi] => 1.3305 inositol phosphomannosylinositol phosphoceramide backbone [Golgi] + 0.28448 C18:0 chain [cytoplasm] + 0.36864 C24:0 chain [cytoplasm]
   Note: SLIME reaction

1066. inositol phosphomannosylinositol phosphoceramide C (C26) [Golgi] SLIME rxn (r_1486)
   inositol phosphomannosylinositol phosphoceramide C (C26) [Golgi] => 1.3586 inositol phosphomannosylinositol phosphoceramide backbone [Golgi] + 0.28448 C18:0 chain [cytoplasm] + 0.3967 C26:0 chain [cytoplasm]
   Note: SLIME reaction

1067. inositol phosphomannosylinositol phosphoceramide D (C24) [Golgi] SLIME rxn (r_1487)
   inositol phosphomannosylinositol phosphoceramide D (C24) [Golgi] => 1.3465 inositol phosphomannosylinositol phosphoceramide backbone [Golgi] + 0.28448 C18:0 chain [cytoplasm] + 0.36864 C24:0 chain [cytoplasm]
   Note: SLIME reaction

1068. inositol phosphomannosylinositol phosphoceramide D (C26) [Golgi] SLIME rxn (r_1488)
   inositol phosphomannosylinositol phosphoceramide D (C26) [Golgi] => 1.3746 inositol phosphomannosylinositol phosphoceramide backbone [Golgi] + 0.28448 C18:0 chain [cytoplasm] + 0.3967 C26:0 chain [cytoplasm]
   Note: SLIME reaction

1069. mannosylinositol phosphorylceramide B' (C24) [Golgi] SLIME rxn (r_1509)
   mannosylinositol phosphorylceramide B' (C24) [Golgi] => 1.0724 mannosylinositol phosphorylceramide backbone [Golgi] + 0.28448 C18:0 chain [cytoplasm] + 0.36864 C24:0 chain [cytoplasm]
   Note: SLIME reaction

1070. mannosylinositol phosphorylceramide transport (r_4054)
   mannosylinositol phosphorylceramide backbone [Golgi] => mannosylinositol phosphorylceramide backbone [cytoplasm]
   Note: Modeling reaction required for intercellular transport, gene unknown

1071. mannosylinositol phosphorylceramide B' (C26) [Golgi] SLIME rxn (r_1510)
   mannosylinositol phosphorylceramide B' (C26) [Golgi] => 1.1005 mannosylinositol phosphorylceramide backbone [Golgi] + 0.28448 C18:0 chain [cytoplasm] + 0.3967 C26:0 chain [cytoplasm]
   Note: SLIME reaction

1072. mannosylinositol phosphorylceramide C (C24) [Golgi] SLIME rxn (r_1511)
   mannosylinositol phosphorylceramide C (C24) [Golgi] => 1.0884 mannosylinositol phosphorylceramide backbone [Golgi] + 0.28448 C18:0 chain [cytoplasm] + 0.36864 C24:0 chain [cytoplasm]
   Note: SLIME reaction

1073. mannosylinositol phosphorylceramide C (C26) [Golgi] SLIME rxn (r_1512)
   mannosylinositol phosphorylceramide C (C26) [Golgi] => 1.1165 mannosylinositol phosphorylceramide backbone [Golgi] + 0.28448 C18:0 chain [cytoplasm] + 0.3967 C26:0 chain [cytoplasm]
   Note: SLIME reaction

1074. mannosylinositol phosphorylceramide A (C24) [Golgi] SLIME rxn (r_1513)
   mannosylinositol phosphorylceramide A (C24) [Golgi] => 1.0564 mannosylinositol phosphorylceramide backbone [Golgi] + 0.28448 C18:0 chain [cytoplasm] + 0.36864 C24:0 chain [cytoplasm]
   Note: SLIME reaction

1075. mannosylinositol phosphorylceramide A (C26) [Golgi] SLIME rxn (r_1514)
   mannosylinositol phosphorylceramide A (C26) [Golgi] => 1.0845 mannosylinositol phosphorylceramide backbone [Golgi] + 0.28448 C18:0 chain [cytoplasm] + 0.3967 C26:0 chain [cytoplasm]
   Note: SLIME reaction

1076. mannosylinositol phosphorylceramide B (C24) [Golgi] SLIME rxn (r_1515)
   mannosylinositol phosphorylceramide B (C24) [Golgi] => 1.0724 mannosylinositol phosphorylceramide backbone [Golgi] + 0.28448 C18:0 chain [cytoplasm] + 0.36864 C24:0 chain [cytoplasm]
   Note: SLIME reaction

1077. mannosylinositol phosphorylceramide B (C26) [Golgi] SLIME rxn (r_1516)
   mannosylinositol phosphorylceramide B (C26) [Golgi] => 1.1005 mannosylinositol phosphorylceramide backbone [Golgi] + 0.28448 C18:0 chain [cytoplasm] + 0.3967 C26:0 chain [cytoplasm]
   Note: SLIME reaction

1078. mannosylinositol phosphorylceramide D (C24) [Golgi] SLIME rxn (r_1517)
   mannosylinositol phosphorylceramide D (C24) [Golgi] => 1.1044 mannosylinositol phosphorylceramide backbone [Golgi] + 0.28448 C18:0 chain [cytoplasm] + 0.36864 C24:0 chain [cytoplasm]
   Note: SLIME reaction

1079. mannosylinositol phosphorylceramide D (C26) [Golgi] SLIME rxn (r_1518)
   mannosylinositol phosphorylceramide D (C26) [Golgi] => 1.1325 mannosylinositol phosphorylceramide backbone [Golgi] + 0.28448 C18:0 chain [cytoplasm] + 0.3967 C26:0 chain [cytoplasm]
   Note: SLIME reaction

1080. (1->3)-beta-D-glucan transport (r_1543)
   (1->3)-beta-D-glucan [cell envelope] <=> (1->3)-beta-D-glucan [cytoplasm]
   Note: Modeling reaction required for intercellular transport, gene unknown

1081. 1D-myo-inositol 1-phosphate transport (r_1562)
   1D-myo-inositol 1-phosphate [endoplasmic reticulum] <=> 1D-myo-inositol 1-phosphate [cytoplasm]
   Note: Modeling reaction required for intercellular transport, gene unknown

1082. 2-dehydro-3-deoxy-D-arabino-heptonate7-phohsphate transport (r_1567)
   7-phospho-2-dehydro-3-deoxy-D-arabino-heptonic acid [cytoplasm] <=> 7-phospho-2-dehydro-3-deoxy-D-arabino-heptonic acid [mitochondrion]
   Note: Modeling reaction required for intercellular transport, gene unknown

1083. 2-dehydropantoate transport (r_1568)
   2-dehydropantoate [cytoplasm] <=> 2-dehydropantoate [mitochondrion]
   Note: Modeling reaction required for intercellular transport, gene unknown

1084. 2-isopropylmalate transport (r_1573)
   2-isopropylmalate [cytoplasm] <=> 2-isopropylmalate [extracellular]
   Note: Modeling reaction required for intercellular transport, gene unknown

1085. 2-isopropylmalate transport (r_1574)
   2-isopropylmalate [cytoplasm] <=> 2-isopropylmalate [mitochondrion]
   Note: Modeling reaction required for intercellular transport, gene unknown

1086. 2-methyl-1-butanol transport (r_1575)
   2-methylbutanol [cytoplasm] <=> 2-methylbutanol [extracellular]
   Note: Modeling reaction required for intercellular transport, gene unknown

1087. 2-methyl-1-butanol transport (r_1576)
   2-methylbutanol [cytoplasm] <=> 2-methylbutanol [mitochondrion]
   Note: Modeling reaction required for intercellular transport, gene unknown

1088. 2-methylbutanal transport (r_1578)
   2-methylbutanal [cytoplasm] <=> 2-methylbutanal [extracellular]
   Note: Modeling reaction required for intercellular transport, gene unknown

1089. 2-methylbutanal transport (r_1579)
   2-methylbutanal [cytoplasm] <=> 2-methylbutanal [mitochondrion]
   Note: Modeling reaction required for intercellular transport, gene unknown

1090. 2-methylpropanal transport (r_1582)
   isobutyraldehyde [cytoplasm] <=> isobutyraldehyde [extracellular]
   Note: Modeling reaction required for intercellular transport, gene unknown

1091. 2-methylpropanal transport (r_1583)
   isobutyraldehyde [cytoplasm] <=> isobutyraldehyde [mitochondrion]
   Note: Modeling reaction required for intercellular transport, gene unknown

1092. 2-phenylethanol transport (r_1590)
   2-phenylethanol [extracellular] <=> 2-phenylethanol [cytoplasm]
   Note: Modeling reaction required for intercellular transport, gene unknown

1093. 2-phenylethanol transport (r_1591)
   2-phenylethanol [mitochondrion] <=> 2-phenylethanol [cytoplasm]
   Note: Modeling reaction required for intercellular transport, gene unknown

1094. 3-carboxy-4-methyl-2-oxopentanoate transport (r_1595)
   (2S)-2-isopropyl-3-oxosuccinate [cytoplasm] <=> (2S)-2-isopropyl-3-oxosuccinate [mitochondrion]
   Note: Modeling reaction required for intercellular transport, gene unknown

1095. 3-methyl-oxopentanoate trasport (r_1597)
   (S)-3-methyl-2-oxopentanoate [extracellular] <=> (S)-3-methyl-2-oxopentanoate [cytoplasm]
   Note: Modeling reaction required for intercellular transport, gene unknown

1096. 3-methyl-2-oxopentanoate transport (r_1596)
   (S)-3-methyl-2-oxopentanoate [cytoplasm] <=> (S)-3-methyl-2-oxopentanoate [mitochondrion]
   Note: Modeling reaction required for intercellular transport, gene unknown

1097. 3-methylbutanal transport (r_1599)
   3-methylbutanal [cytoplasm] <=> 3-methylbutanal [extracellular]
   Note: Modeling reaction required for intercellular transport, gene unknown

1098. 3-methylbutanal transport (r_1600)
   3-methylbutanal [cytoplasm] <=> 3-methylbutanal [mitochondrion]
   Note: Modeling reaction required for intercellular transport, gene unknown

1099. 3-octaprenyl-4-hydroxybenzoate transport (r_1601)
   3-hexaprenyl-4-hydroxybenzoic acid [cytoplasm] <=> 3-hexaprenyl-4-hydroxybenzoic acid [mitochondrion]
   Note: Modeling reaction required for intercellular transport, gene unknown

1100. 4-amino-5-hydroxymethyl-2-methylpyrimidine synthetase (r_1603)
   5'-phosphoribosyl-5-aminoimidazole + 2 H+ => 4-amino-5-hydroxymethyl-2-methylpyrimidine + glycolaldehyde + phosphate  (cytoplasm)
   Genes: RHTO_04330
   Note: Included by getModelFromHomology

1101. glycoaldehyde transport (r_1812)
   glycolaldehyde [cytoplasm] <=> glycolaldehyde [mitochondrion]
   Note: Modeling reaction required for intercellular transport, gene unknown

1102. glycoaldehyde transport (r_1813)
   glycolaldehyde [extracellular] <=> glycolaldehyde [cytoplasm]
   Note: Modeling reaction required for intercellular transport, gene unknown

1103. 4-hydroxy-2-oxoglutarate transport (r_1609)
   4-hydroxy-2-oxoglutarate [cytoplasm] <=> 4-hydroxy-2-oxoglutarate [mitochondrion]
   Note: Modeling reaction required for intercellular transport, gene unknown

1104. 4-hydroxy-2-oxoglutarate transport (r_1610)
   4-hydroxy-2-oxoglutarate [cytoplasm] <=> 4-hydroxy-2-oxoglutarate [peroxisome]
   Note: Modeling reaction required for intercellular transport, gene unknown

1105. 4-hydroxybenzoate transport (r_1611)
   4-hydroxybenzoate [cytoplasm] <=> 4-hydroxybenzoate [mitochondrion]
   Note: Modeling reaction required for intercellular transport, gene unknown

1106. 5-formethyltetrahydrofolate cyclo-ligase (r_1623)
   5-formyltetrahydrofolic acid + ATP => 5,10-methenyl-THF + ADP + phosphate  (mitochondrion)
   Genes: RHTO_04964
   Note: Included by getModelFromHomology

1107. 7,8-diaminononanoate transport (r_1628)
   7,8-diaminononanoate [extracellular] <=> 7,8-diaminononanoate [cytoplasm]
   Note: Modeling reaction required for intercellular transport, gene unknown

1108. acetaldehyde transport (r_1632)
   acetaldehyde [mitochondrion] <=> acetaldehyde [cytoplasm]
   Note: Modeling reaction required for intercellular transport, gene unknown

1109. acetaldehyde transport (r_1633)
   acetaldehyde [extracellular] <=> acetaldehyde [cytoplasm]
   Note: Modeling reaction required for intercellular transport, gene unknown

1110. acetyl-CoA transport (r_1637)
   acetyl-CoA [cytoplasm] <=> acetyl-CoA [nucleus]
   Note: Modeling reaction required for intercellular transport, gene unknown

1111. acetylcarnitine transport (r_1638)
   O-acetylcarnitine [peroxisome] => O-acetylcarnitine [cytoplasm]
   Note: Modeling reaction required for intercellular transport, gene unknown

1112. ADP transport (r_1644)
   ADP [cytoplasm] <=> ADP [nucleus]
   Note: Modeling reaction required for intercellular transport, gene unknown

1113. ADP transport (r_1645)
   ADP [cytoplasm] <=> ADP [endoplasmic reticulum]
   Note: Modeling reaction required for intercellular transport, gene unknown

1114. AMP transport (r_1656)
   AMP [nucleus] <=> AMP [cytoplasm]
   Note: Modeling reaction required for intercellular transport, gene unknown

1115. ATP diffusion (r_1660)
   ATP [cytoplasm] <=> ATP [nucleus]
   Note: Modeling reaction required for intercellular transport, gene unknown

1116. ATP transport (r_1661)
   ATP [cytoplasm] <=> ATP [endoplasmic reticulum]
   Note: Modeling reaction required for intercellular transport, gene unknown

1117. bicarbonate formation (r_1667)
   CO2 + H2O <=> bicarbonate + H+  (cytoplasm)
   Genes: RHTO_04980
   Note: Included by getModelFromHomology

1118. bicarbonate transport (r_1669)
   bicarbonate [cytoplasm] <=> bicarbonate [nucleus]
   Note: Modeling reaction required for intercellular transport, gene unknown

1119. ceramide transport (r_1676)
   ceramide-1 (C24) [Golgi] <=> ceramide-1 (C24) [endoplasmic reticulum]
   Note: Modeling reaction required for intercellular transport, gene unknown

1120. ceramide-1 hydroxylase (24C) (r_0260), EC 1.-.-.-
   ceramide-1 (C24) + H+ + NADPH + oxygen => ceramide-2' (C24) + H2O + NADP(+)  (endoplasmic reticulum)
   Genes: RHTO_04128
   Note: Included by getModelFromHomology

1121. ceramide-2' (sphinganine:n-C24:0OH) transport (r_1121)
   ceramide-2' (C24) [endoplasmic reticulum] <=> ceramide-2' (C24) [Golgi]
   Note: Modeling reaction required for intercellular transport, gene unknown

1122. IPC synthase (PI (1-16:0, 2-16:1) ceramide-2' (C24)) (r_3444), EC 2.-.-.-
   ceramide-2' (C24) [Golgi] + 1-phosphatidyl-1D-myo-inositol (1-16:0, 2-16:1) [Golgi membrane] => inositol-P-ceramide B' (C24) [Golgi] + diglyceride (1-16:0, 2-16:1) [Golgi membrane]
   Genes: RHTO_02119 and RHTO_06200
   Note: Included by getModelFromHomology

1123. inositol-P-ceramide B' (C24) [Golgi] SLIME rxn (r_1449)
   inositol-P-ceramide B' (C24) [Golgi] => 0.91026 inositol-P-ceramide backbone [Golgi] + 0.28448 C18:0 chain [cytoplasm] + 0.36864 C24:0 chain [cytoplasm]
   Note: SLIME reaction

1124. inositol-P-ceramide transport (r_4053)
   inositol-P-ceramide backbone [Golgi] => inositol-P-ceramide backbone [cytoplasm]
   Note: Modeling reaction required for intercellular transport, gene unknown

1125. IPC transport (r_1853)
   inositol-P-ceramide B' (C24) [Golgi] <=> inositol-P-ceramide B' (C24) [endoplasmic reticulum]
   Note: Modeling reaction required for intercellular transport, gene unknown

1126. diglyceride (1-16:0, 2-16:1) transport, ER membrane-Golgi membrane (r_3789)
   diglyceride (1-16:0, 2-16:1) [endoplasmic reticulum membrane] <=> diglyceride (1-16:0, 2-16:1) [Golgi membrane]
   Note: Modeling reaction required for intercellular transport, gene unknown

1127. IPC synthase (PI (1-16:1, 2-16:1) ceramide-2' (C24)) (r_3445), EC 2.-.-.-
   ceramide-2' (C24) [Golgi] + 1-phosphatidyl-1D-myo-inositol (1-16:1, 2-16:1) [Golgi membrane] => inositol-P-ceramide B' (C24) [Golgi] + diglyceride (1-16:1, 2-16:1) [Golgi membrane]
   Genes: RHTO_02119 and RHTO_06200
   Note: Included by getModelFromHomology

1128. diglyceride (1-16:1, 2-16:1) transport, ER membrane-Golgi membrane (r_3790)
   diglyceride (1-16:1, 2-16:1) [endoplasmic reticulum membrane] <=> diglyceride (1-16:1, 2-16:1) [Golgi membrane]
   Note: Modeling reaction required for intercellular transport, gene unknown

1129. IPC synthase (PI (1-18:0, 2-16:1) ceramide-2' (C24)) (r_3446), EC 2.-.-.-
   ceramide-2' (C24) [Golgi] + 1-phosphatidyl-1D-myo-inositol (1-18:0, 2-16:1) [Golgi membrane] => inositol-P-ceramide B' (C24) [Golgi] + diglyceride (1-18:0, 2-16:1) [Golgi membrane]
   Genes: RHTO_02119 and RHTO_06200
   Note: Included by getModelFromHomology

1130. diglyceride (1-18:0, 2-16:1) transport, ER membrane-Golgi membrane (r_3791)
   diglyceride (1-18:0, 2-16:1) [endoplasmic reticulum membrane] <=> diglyceride (1-18:0, 2-16:1) [Golgi membrane]
   Note: Modeling reaction required for intercellular transport, gene unknown

1131. IPC synthase (PI (1-18:1, 2-16:1) ceramide-2' (C24)) (r_3447), EC 2.-.-.-
   ceramide-2' (C24) [Golgi] + 1-phosphatidyl-1D-myo-inositol (1-18:1, 2-16:1) [Golgi membrane] => inositol-P-ceramide B' (C24) [Golgi] + diglyceride (1-18:1, 2-16:1) [Golgi membrane]
   Genes: RHTO_02119 and RHTO_06200
   Note: Included by getModelFromHomology

1132. diglyceride (1-18:1, 2-16:1) transport, ER membrane-Golgi membrane (r_3792)
   diglyceride (1-18:1, 2-16:1) [endoplasmic reticulum membrane] <=> diglyceride (1-18:1, 2-16:1) [Golgi membrane]
   Note: Modeling reaction required for intercellular transport, gene unknown

1133. IPC synthase (PI (1-16:0, 2-18:1) ceramide-2' (C24)) (r_3448), EC 2.-.-.-
   ceramide-2' (C24) [Golgi] + 1-phosphatidyl-1D-myo-inositol (1-16:0, 2-18:1) [Golgi membrane] => inositol-P-ceramide B' (C24) [Golgi] + diglyceride (1-16:0, 2-18:1) [Golgi membrane]
   Genes: RHTO_02119 and RHTO_06200
   Note: Included by getModelFromHomology